Reaction: epsilon-Rhodomycinone + dTDP-2-deoxyfucose <-> dTDP + 2-Deoxyfucosyl-epsilon-rhodomycinone (SABIO-RK)

Streptomyces galilaeus: aklavinone 7-L-rhodosaminyltransferase (EC 2.4.1.326).
  - epsilon-Rhodomycinone + dTDP-2-deoxyfucose => dTDP + 2-Deoxyfucosyl-epsilon-rhodomycinone; rate law Michaelis-Menten; recombinant; pH 7.5, 25 °C; concentration(unknown compound) 5e-06 M, concentration(epsilon-Rhodomycinone) 1.5e-06 to 0.0002 M, concentration(AknT) 6e-05 M, Km(epsilon-Rhodomycinone) 4.6e-05 ± 3e-06 M, concentration(dTDP-2-deoxyfucose) 0.0016 M, kcat 0.001367 ± 8.333e-05 s^-1
Streptomyces galilaeus: aklavinone 7-L-rhodosaminyltransferase (EC 2.4.1.326), aknS (Q9L4U6), AknT (Q9L4U5). Source: AknT is an activating protein for the glycosyltransferase AknS in L-aminodeoxysugar transfer to the aglycone of aclacinomycin A (PMID 15911373).
  - epsilon-Rhodomycinone + dTDP-2-deoxyfucose => 2-Deoxyfucosyl-epsilon-rhodomycinone + dTDP; activated by AknT; rate law Michaelis-Menten; recombinant; pH 7.5, 25 °C; concentration(epsilon-Rhodomycinone) 0.0001 M, concentration(AknT) 6e-05 M, kcat 0.001367 ± 8.333e-05 s^-1, concentration(dTDP-2-deoxyfucose) 0 to 0.0016 M, concentration(unknown compound) 5e-06 M, Km(dTDP-2-deoxyfucose) 0.000156 ± 1e-05 M